TEP1 (Homo sapiens): relations recorded in Comparative Toxicogenomics Database
Gene-to-gene relations here were derived automatically, often by joining two papers through a shared chemical. They need not mean that one gene acts on the other.

TEP1 has its state changed by AQP7 [PMID 11972053, 32406909]; AQP9 [PMID 11972053, 19341753, 32406909]; AS3MT [PMID 28537708, 32406909]; CTSL [PMID 23968587, 32406909]; GSTO1 [PMID 16930657, 32406909]; PNP [PMID 12928150, 19248796, 32406909]; SLCO1B1 [PMID 16479312, 32406909].
TEP1 is affected by 2,3,7,8-tetrachlorodibenzodioxine [PMID 17101203, 22574217, 24680724]; acrolein [PMID 32699268]; aflatoxin B1 [PMID 19770486, 21641981, 22100608, 30157460]; alpha-pinene [PMID 32699268]; aristolochic acid A [PMID 33212167]; arsenite(3-) [PMID 32406909]; benzamide [PMID 16098204]; benzo[a]pyrene [PMID 20106945, 21632981, 22300585, 22316170, 26238291, 27901495]; benzo[a]pyrene diol epoxide I [PMID 26238291]; cadmium atom [PMID 35301059]; cisplatin [PMID 21791302]; copper(II) sulfate [PMID 19549813]; doxorubicin [PMID 29803840]; ethyl methanesulfonate [PMID 23649840]; methyl methanesulfonate [PMID 23649840]; ozone [PMID 32699268, 35430440]; panobinostat [PMID 21791302]; paracetamol [PMID 21420995, 22230336]; quercetin [PMID 21632981]; testosterone [PMID 33359661]; tris(2-butoxyethyl) phosphate [PMID 29024780]; urethane [PMID 11323394, 28818685]; valproic acid [PMID 28001369]; volatile organic compound [PMID 32699268].
TEP1 is in a complex with G3BP1.